A KEGG ortholog group

[Reactions catalysed]
* 18-Hydroxynorfluorocurarine + NADPH + H+ <=> Wieland-Gumlich aldehyde + NADP+ (R13333)

[Pathways]
* Indole alkaloid biosynthesis (map00901)
* Metabolic pathways (map01100)
* Biosynthesis of secondary metabolites (map01110)

[Modules]
* Strychnine biosynthesis, geissoschizine => strychnine (M00980)

Name of this ortholog: 18-hydroxynorfluorocurarine reductase
KEGG ortholog K27783
Symbol: WS
EC: 1.5.1.57
